# mexZ regulon

Organism: Pseudomonas aeruginosa PAO1
Source: Abasy Atlas

Repressed targets (2):
- mexX (PA2019), periplasmic multidrug efflux lipoprotein: strong evidence
- mexY (PA2018), multidrug efflux protein: strong evidence

Regulator gene: PA2020, transcriptional regulator
